PPP1R2 (Homo sapiens): relations recorded in PhosphoSitePlus

PPP1R2 has its phosphorylation controlled by ATM [PMID 18250156]; CDK14 [PMID 9405437, 12761178, 18491316, 18669648, 19690332, 21983960 and 5 more]; CDK5 [PMID 9405437, 11320080, 12697755, 12761178, 18062707, 21983960 and 3 more]; CSNK2A1 [PMID 9405437, 12697755, 12761178, 15302935, 17287340, 18088087 and 41 more]; GSK3B [PMID 9405437, 11320080, 12697755, 12761178, 18062707, 21983960 and 3 more]; MARK3 [PMID 21983960, 25028520, 26590424].